Relations of Homo sapiens SARS2 in HumanCyc, through Pathway Commons
The pairs below are inferred automatically from reactions and complexes. Any citations are for those, not for the pair itself.

SARS2 catalyses a step that follows the step catalysed by CBS [PMID 19531479]; PSPH [PMID 9188776, 12213811]; PTDSS2 [PMID 19014349]; SHMT1 [PMID 8505317]; SHMT2 [PMID 8999870, 10764807, 21876188]; SLC1A4; SLC38A5; SLC6A18 [PMID 19478081]; VPS29 [PMID 16737443].
SARS2 catalyses a step that precedes the step catalysed by AK1; AK2; AK3 [PMID 218813, 10764807]; AK4; AK5 [PMID 10215863]; AK7; AK8; AMPD1; AMPD2 [PMID 7646062, 15646034]; AMPD3; NT5C1A [PMID 8967393, 11133996]; NT5C1B; NT5C2; NT5C3A; NT5E.